Source: MiMeDB, the Microbial Metabolites Database

Reactions (main precursor => main product)
L-Aspartic acid => Fumaric acid; enzyme: Aspartate ammonia-lyase; found in 1 microbe, among them Escherichia coli; source PathBank
Adenylsuccinic acid => Fumaric acid; enzyme: Adenylosuccinate lyase; found in 1 microbe, among them Escherichia coli; source PathBank
Argininosuccinic acid => Fumaric acid; enzyme: Argininosuccinate lyase; found in 1 microbe, among them Escherichia coli; source PathBank
L-Cystathionine => Homocysteine; enzyme: Cystathionine beta-lyase MetC; found in 1 microbe, among them Escherichia coli; source PathBank
(S)-Ureidoglycolic acid => Glyoxylic acid; enzyme: Ureidoglycolate lyase; found in 1 microbe, among them Escherichia coli; source PathBank
S-ribosyl-L-homocysteine => Homocysteine; enzyme: S-ribosylhomocysteine lyase; found in 1 microbe, among them Escherichia coli; source PathBank
4-Amino-4-deoxychorismate => p-Aminobenzoic acid; enzyme: Aminodeoxychorismate lyase; found in 1 microbe, among them Escherichia coli; source PathBank
SAICAR => Fumaric acid; enzyme: Adenylosuccinate lyase; found in 1 microbe, among them Escherichia coli; source PathBank
N6-(1,2-Dicarboxyethyl)-AMP => Fumaric acid; enzyme: Adenylosuccinate lyase; found in 1 microbe, among them Escherichia coli; source PathBank
L-Cysteine => Hydrogen sulfide; enzyme: Cystathionine beta-lyase MetC; found in 1 microbe, among them Escherichia coli; source PathBank
Methylisocitric acid => Succinic acid; enzyme: 2-methylisocitrate lyase; found in 1 microbe, among them Escherichia coli; source PathBank
Isocitric acid => Glyoxylic acid; enzyme: Isocitrate lyase; found in 1 microbe, among them Escherichia coli; source PathBank
Chorismate => 4-Hydroxybenzoic acid; enzyme: Chorismate pyruvate-lyase; found in 1 microbe, among them Escherichia coli; source PathBank
3-Octaprenyl-4-hydroxybenzoate => 2-Octaprenylphenol; enzyme: 3-octaprenyl-4-hydroxybenzoate carboxy-lyase; found in 1 microbe, among them Escherichia coli; source PathBank
S-ribosyl-L-homocysteine => 4,5-Dihydroxy-2,3-pentanedione; enzyme: S-ribosylhomocysteine lyase; found in 1 microbe, among them Escherichia coli; source PathBank
N-Acetylneuraminic acid => N-Acetylmannosamine; enzyme: N-acetylneuraminate lyase; found in 1 microbe, among them Escherichia coli; source PathBank
alpha-D-Ribose 1-methylphosphonate 5-phosphate => Methane; enzyme: Alpha-D-ribose 1-methylphosphonate 5-phosphate C-P lyase; found in 1 microbe, among them Escherichia coli; source PathBank
2'-(5-Triphosphoribosyl)-3'-dephospho-CoA => Hydrogen Ion; enzyme: Apo-citrate lyase phosphoribosyl-dephospho-CoA transferase; found in 1 microbe, among them Escherichia coli; source PathBank
Ethanolamine => Acetaldehyde; enzyme: Ethanolamine ammonia-lyase large subunit; found in 1 microbe, among them Escherichia coli; source PathBank
BPG => S-Lactoylglutathione; enzyme: Lactoylglutathione lyase; found in 1 microbe, among them Escherichia coli; source PathBank
Homocysteine => L-Cystathionine; enzyme: Putative cystathionine beta-lyase; found in 1 microbe; source PathBank
L-Cystathionine => 2-Ketobutyric acid; enzyme: Cystathionine gamma-lyase; found in 1 microbe, among them Saccharomyces cerevisiae; source PathBank
L-Cysteine => Hydrogen sulfide; enzyme: Cystathionine gamma-lyase; found in 1 microbe; source PathBank
4-Amino-4-deoxychorismate => p-Aminobenzoic acid; enzyme: Aminodeoxychorismate lyase; found in 1 microbe
D-threo-Isocitric acid => Glyoxylic acid; enzyme: Isocitrate lyase; found in 1 microbe, among them Saccharomyces cerevisiae; source PathBank
L-Threonine => (2Z)-2-aminobut-2-enoate; enzyme: L-threo-3-hydroxyaspartate ammonia-lyase; found in 1 microbe; source PathBank
Selenomethionine => 2-Ketobutyric acid; enzyme: Cystathionine gamma-lyase; found in 1 microbe, among them Saccharomyces cerevisiae; source PathBank
Selenocystathionine => Selenohomocysteine; enzyme: Putative cystathionine beta-lyase; found in 1 microbe, among them Saccharomyces cerevisiae; source PathBank
Se-Methylselenocysteine => methylselenol; enzyme: Cystathionine gamma-lyase; found in 1 microbe, among them Saccharomyces cerevisiae; source PathBank
L-Serine => diphosphate; enzyme: Apo-citrate lyase phosphoribosyl-dephospho-CoA transferase; found in 36 microbes, among them Escherichia coli, Streptococcus pyogenes, Vibrio cholerae, Citrobacter koseri, Shigella boydii, Leuconostoc mesenteroides, Haemophilus influenzae, Shigella flexneri, Shigella sonnei, Weissella paramesenteroides; source RHEA
Glycine => 5'-Deoxyadenosine; enzyme: Pyruvate formate-lyase-activating enzyme; found in 23 microbes, among them Streptococcus mutans, Listeria monocytogenes, Listeria innocua, Escherichia coli, Shigella flexneri, Haemophilus influenzae, Staphylococcus aureus, Clostridium pasteurianum, Staphylococcus epidermidis; source RHEA
S-Adenosylmethionine => Methane; enzyme: Alpha-D-ribose 1-methylphosphonate 5-phosphate C-P lyase; found in 2 microbes, among them Escherichia coli, Sinorhizobium meliloti; source RHEA
S-Adenosylmethionine => 5'-Deoxyadenosine; enzyme: dTDP-4-amino-4,6-dideoxy-D-glucose ammonia-lyase; found in 1 microbe, among them Streptomyces venezuelae; source RHEA
S-(hercyn-2-yl)-L-cysteine S-oxide => Ergothioneine; enzyme: Probable hercynylcysteine sulfoxide lyase; found in 5 microbes, among them Mycobacterium smegmatis, Mycobacterium tuberculosis, Neurospora crassa, Schizosaccharomyces pombe; source RHEA
Glycine => 5'-Deoxyadenosine; enzyme: Isethionate sulfite-lyase activating enzyme; found in 4 microbes, among them Desulfovibrio desulfuricans, Bilophila wadsworthia, Desulfovibrio alaskensis, Desulfovibrio vulgaris; source RHEA

Reaction type: Non-hydrolytic bond cleavage (or its reversal)